Reaction: Oligosaccharides-4-deoxy-L-erythrohex (MNXM588469) + H2O (WATER) = Polysaccharides-mannuronate-residues (MNXM680725)
Not balanced or not checked.

The same reaction in each source database:
- ModelSEED: Polysaccharides-mannuronate-residues = H2O + Oligosaccharides-4-deoxy-L-erythrohex

Names: alginate lyase I; 4.2.2.3-RXN.c; alginase; alginase I; alginase II; alginate lyase; poly(beta-D-1,4-mannuronide) lyase; poly(beta-D-mannuronate) lyase; poly[(1->4)-beta-D-mannuronide] lyase; mannuronate-specific alginate lyase
EC numbers: 4.2.2.3 (mannuronate-specific alginate lyase)
Source identifiers: ModelSEED rxn18953
MetaNetX MNXR175219
